MAGEB4 (melanoma antigen family B, 4)
Signalling relations curated in SPIKE. Organism: Homo sapiens.

- Interacts with: FTSJ3 (IP) [PMID 16189514]